# AR-TNK2 complex

Organism: Homo sapiens
Source: CORUM
Cell line: LAPC-4 cells
Purification: coimmunoprecipitation
Reference: PMID 17494760

TNK2 (ACK1) binds the androgen receptor (AR) and phosphorylates AR at Tyr-267 and Tyr-363. Activated TNK2 is recruited to androgen response elements (AREs) and promotes induction of AR target gene expression in both the presence and absence of androgens. Moreover, knockdown of TNK2 decreases androgen-stimulated recruitment of the AR to AREs in target genes, suggesting that TNK2 is required for optimal androgen-regulated DNA binding of the AR.

Subunits (2):
- AR (androgen receptor): Androgen receptor
- TNK2 (tyrosine kinase non receptor 2): Activated CDC42 kinase 1

Synonyms: AR-ACK1 complex
Functions: nucleus; response to testosterone; positive regulation of DNA-templated transcription; cellular response to steroid hormone stimulus
Disease: AR and TNK2 (Ack1) proteins are tyrosine phosphorylated in primary androgen-independent prostate tumors (AICaP).
Drugs: Using luciferase reporter gene experiments in LAPC-4 cells, it was shown that (the non-FDA approved drug) dihydrotestosterone (DHT) increases the activity of the AR-TNK2 complex (PMID: 17494760).
